YNCK0021W (SGD:S000006632)
GO-CAM causal activity model. Organism: Saccharomyces cerevisiae S288C.

Annotated activities:
- YNCK0021W acts in translational elongation [curator inference: PMID 9023104]
- YNCK0021W has triplet codon-amino acid adaptor activity [match to sequence model: PMID 9023104]
Other statements:
- YNCK0021W (located in cytosol) [curator inference: PMID 9023104]